# nLc7Cer
KEGG glycan G00068
Also called: (Gal)3 (Glc)1 (GlcNAc)3 (Cer)1

Properties:
Mass: 1258.2 (Cer)
Composition: (Gal)3 (Glc)1 (GlcNAc)3 (Cer)1

Pathways:
Glycosphingolipid biosynthesis - lacto and neolacto series (map00601)

Classification:
Lipids > SP  Sphingolipids > SP05 Neutral glycosphingolipids > SP0505 Galbeta1-4GlcNAcbeta1-3Galbeta1-4Glc- (Neolacto series)

Cross-references:
CCSD
GlyTouCan: G91404LJ
LIPIDMAPS: LMSP0505BF00
JCGGDB: JCGG-STR013266
